Organism: Neisseria meningitidis serogroup C / serotype 2a (strain ATCC 700532 / DSM 15464 / FAM18)

Member: 2-dehydro-3-deoxyphosphooctonate aldolase, gene kdsA (NMC1218), UniProt A1KUB4, EC 2.5.1.55
  D-arabinose 5-phosphate + phosphoenolpyruvate + H2O = 3-deoxy-alpha-D-manno-2-octulosonate-8-phosphate + phosphate [RHEA:14053]
  Location: Cytoplasm
  Evidence for the pathway: by sequence model
Member: 3-deoxy-manno-octulosonate cytidylyltransferase, gene kdsB (NMC0624), UniProt A1KST6, EC 2.7.7.38
  3-deoxy-alpha-D-manno-oct-2-ulosonate + CTP = CMP-3-deoxy-beta-D-manno-octulosonate + diphosphate [RHEA:23448]
  Location: Cytoplasm
  Evidence for the pathway: by sequence model

Pathway: lipopolysaccharide biosynthesis (bacterial outer membrane biogenesis) in Neisseria meningitidis serogroup C / serotype 2a (strain ATCC 700532 / DSM 15464 / FAM18).
